a uridine in mRNA = a pseudouridine in mRNA
Rhea reaction RHEA:56644

Left side:
- a uridine in mRNA: GENERIC:14658; reactive part UMP residue (CHEBI:65315)
Right side:
- a pseudouridine in mRNA: GENERIC:14659; reactive part psi-uridine residue (CHEBI:65314)
Reaction SMILES (left to right): *O[C@H]1[C@@H](O)[C@H](N2C=CC(=O)NC2=O)O[C@@H]1COP(*)(=O)[O-]>>*O[C@H]1[C@@H](O)[C@H](C2=CNC(=O)NC2=O)O[C@@H]1COP(*)(=O)[O-]
Status: approved, chemically balanced.
Gene Ontology function: GO:0009982 pseudouridine synthase activity
Specific form of: a uridine in RNA = a pseudouridine in RNA (RHEA:48348)

Enzymes curated in Swiss-Prot (46 proteins, 17 organisms):
- Homo sapiens (Human): TRUB2, Pseudouridylate synthase TRUB2, mitochondrial (O95900; experimental; PMID:31477916, PMID:27974379); RPUSD3, Mitochondrial mRNA pseudouridine synthase RPUSD3 (Q6P087; curator inference; PMID:27974379); RPUSD2, Pseudouridylate synthase RPUSD2 (Q8IZ73; physiological direction left-to-right; experimental; PMID:31477916, PMID:35051350); TRUB1, Pseudouridylate synthase TRUB1 (Q8WWH5; experimental; PMID:31477916, PMID:28073919); RPUSD4, Pseudouridylate synthase RPUSD4, mitochondrial (Q96CM3; experimental; PMID:35051350); PUS7, Pseudouridylate synthase 7 homolog (Q96PZ0; experimental; PMID:31477916, PMID:35051350, PMID:28073919); PUS7L, Pseudouridylate synthase PUS7L (Q9H0K6; experimental; PMID:35051350); PUS1, Pseudouridylate synthase 1 homolog (Q9Y606; experimental; PMID:35051350)
- Saccharomyces cerevisiae (strain ATCC 204508 / S288c) (Baker's yeast): CBF5, H/ACA ribonucleoprotein complex subunit CBF5 (P33322; experimental; PMID:25219674); PUS4, tRNA pseudouridine synthase 4 (P48567; experimental; PMID:25219674); PUS7, Multisubstrate pseudouridine synthase 7 (Q08647; experimental; PMID:25219674, PMID:35058356); PUS1, tRNA pseudouridine synthase 1 (Q12211; experimental; PMID:25219674, PMID:31477916)
- Aspergillus fumigatus (strain ATCC MYA-4609 / CBS 101355 / FGSC A1100 / Af293) (Neosartorya fumigata): cbf5, H/ACA ribonucleoprotein complex subunit cbf5 (O43102; by similarity)
- Aspergillus nidulans (strain FGSC A4 / ATCC 38163 / CBS 112.46 / NRRL 194 / M139) (Emericella nidulans): cbf5, H/ACA ribonucleoprotein complex subunit CBF5 (O43100; by similarity)
- Bos taurus (Bovine): PUS7, Pseudouridylate synthase 7 homolog (Q08DI8; by similarity); RPUSD3, Mitochondrial mRNA pseudouridine synthase RPUSD3 (Q2TBK7; by similarity); RPUSD4, Pseudouridylate synthase RPUSD4, mitochondrial (Q5E9Z1; by similarity)
- Candida albicans (strain SC5314 / ATCC MYA-2876) (Yeast): CBF5, H/ACA ribonucleoprotein complex subunit CBF5 (O43101; by similarity); PUS1, tRNA pseudouridine synthase 1 (Q59S63; by similarity)
- Candida glabrata (strain ATCC 2001 / BCRC 20586 / JCM 3761 / NBRC 0622 / NRRL Y-65 / CBS 138) (Yeast) (Nakaseomyces glabratus): PUS1, tRNA pseudouridine synthase 1 (Q6FV05; by similarity)
- Danio rerio (Zebrafish) (Brachydanio rerio): pus7l, Pseudouridylate synthase PUS7L (Q1L8I0; by similarity); rpusd4, Pseudouridylate synthase RPUSD4, mitochondrial (Q6DBR0; by similarity)
- Drosophila melanogaster (Fruit fly): Pus7, Pseudouridylate synthase 7 homolog (Q9VSK9; by similarity)
- Eremothecium gossypii (strain ATCC 10895 / CBS 109.51 / FGSC 9923 / NRRL Y-1056) (Yeast) (Ashbya gossypii): PUS1, tRNA pseudouridine synthase 1 (Q755C8; by similarity)
- Kluyveromyces lactis (strain ATCC 8585 / CBS 2359 / DSM 70799 / NBRC 1267 / NRRL Y-1140 / WM37) (Yeast) (Candida sphaerica): CBF5, H/ACA ribonucleoprotein complex subunit CBF5 (O13473; by similarity); PUS1, tRNA pseudouridine synthase 1 (Q6CWQ8; by similarity)
- Mus musculus (Mouse): Rpusd2, Pseudouridylate synthase RPUSD2 (Q149F1; physiological direction left-to-right; by similarity); Rpusd3, Mitochondrial mRNA pseudouridine synthase Rpusd3 (Q14AI6; by similarity); Trub1, Pseudouridylate synthase TRUB1 (Q8C0D0; by similarity); Pus7l, Pseudouridylate synthase PUS7L (Q8CE46; by similarity); Pus7, Pseudouridylate synthase 7 homolog (Q91VU7; by similarity); Trub2, Pseudouridylate synthase TRUB2, mitochondrial (Q91WG3; by similarity); Rpusd4, Pseudouridylate synthase RPUSD4, mitochondrial (Q9CWX4; by similarity); Pus1, Pseudouridylate synthase 1 homolog (Q9WU56; by similarity)
- Rattus norvegicus (Rat): Pus1, Pseudouridylate synthase 1 homolog (Q4KM92; by similarity); Rpusd4, Pseudouridylate synthase RPUSD4, mitochondrial (Q4QQT0; by similarity); Trub1, Pseudouridylate synthase TRUB1 (Q5M934; by similarity); Trub2, Pseudouridylate synthase TRUB2, mitochondrial (Q5XFW2; by similarity)
- Schizosaccharomyces pombe (strain 972 / ATCC 24843) (Fission yeast): cbf5, H/ACA ribonucleoprotein complex subunit cbf5 (O14007; by similarity); SPBC11C11.10, tRNA pseudouridine synthase 4 (O59721; by similarity); pus7, Multisubstrate pseudouridine synthase 7 (O74343; by similarity); pus1, tRNA pseudouridine synthase 1 (O94396; by similarity)
- Thermochaetoides thermophila (strain DSM 1495 / CBS 144.50 / DAOM 24625 / IMI 039719) (Chaetomium thermophilum): CBF5, H/ACA ribonucleoprotein complex subunit CBF5 (G0SGK0; by similarity)
- Xenopus tropicalis (Western clawed frog) (Silurana tropicalis): rpusd4, Pseudouridylate synthase RPUSD4, mitochondrial (Q28C59; by similarity); Trub2, Pseudouridylate synthase TRUB2, mitochondrial (Q5XGG2; by similarity)
- Yarrowia lipolytica (strain CLIB 122 / E 150) (Yeast) (Candida lipolytica): PUS1, tRNA pseudouridine synthase 1 (Q6CC39; by similarity)

Literature: PMID:27974379
